Mitochondrial Respiratory Chain Deficiencies
Organism: Homo sapiens
Source: DisGeNet, disease

Members (9):
- FOXRED1, MGME1, MPV17, NOL3, NOS2, NUBPL, POLG, SCO1, SOD2